THP2 (SGD:S000001210)
GO-CAM causal activity model. Organism: Saccharomyces cerevisiae S288C.

Annotated activities:
- THP2 acts in mRNA export from nucleus [mutant phenotype: PMID 11979277]
- THP2 acts in DNA recombination [mutant phenotype: PMID 11060033]
- THP2 acts in transcription elongation by RNA polymerase II [mutant phenotype: PMID 12093753]
- THP2 acts in cytoplasmic stress granule assembly (part of cellular response to azide) [mutant phenotype: PMID 27251550]
- THP2 has nucleic acid binding [direct assay: PMID 12093753]
Other statements:
- THP2 (part of THO complex part of transcription export complex) [mutant phenotype: PMID 11979277]
- THP2 (part of nucleoplasmic THO complex) [mutant phenotype: PMID 11060033]